A KEGG ortholog group

Pathways:
- MAPK signaling pathway (map04010)
- Ras signaling pathway (map04014)
- Rap1 signaling pathway (map04015)
- cAMP signaling pathway (map04024)
- Phospholipase D signaling pathway (map04072)
- Mitophagy - animal (map04137)
- Autophagy - animal (map04140)
- Cellular senescence (map04218)
- Axon guidance (map04360)
- Apelin signaling pathway (map04371)
- Cadherin signaling (map04519)
- C-type lectin receptor signaling pathway (map04625)
- Regulation of actin cytoskeleton (map04810)
- Salmonella infection (map05132)
- Proteoglycans in cancer (map05205)

Functional classification:
- KEGG Orthology (KO) > Brite Hierarchies > Protein families: signaling and cellular processes > GTP-binding proteins
- GTP-binding proteins > Small (monomeric) G-proteins > Ras Family > Ras [OT]

The ortholog described above: Ras-related protein R-Ras
KEGG ortholog K07829
Symbol: RRAS

Genes in model organisms:
- Homo sapiens (human): RRAS
- Mus musculus (house mouse): Rras
- Rattus norvegicus (rat): Rras

References:
- Ada-Nguema AS et al. The small GTPase R-Ras regulates organization of actin and drives membrane protrusions through the activity of PLCepsilon. J Cell Sci 119:1307-19 (2006) doi:10.1242/jcs.02835
- Lowe DG et al. Structure of the human and murine R-ras genes, novel genes closely related to ras proto-oncogenes. Cell 48:137-46 (1987) PMID:3098437
